Regulated entity: ITK
Type: protein
Organism: Homo sapiens
Identifier: Q08881
Protein name: Tyrosine-protein kinase ITK/TSK

Curated causal relations that act on it:
- BTK (Tyrosine-protein kinase BTK) up-regulates ITK by phosphorylation at Tyr180 (ETVVIALyDYQTNDP).
  Evidence (PMID 12573241; Homo sapiens): Tec family protein tyrosine kinases (tfks) play a central role in hematopoietic cellular signaling. Initial activation takes place through specific tyrosine phosphorylation situated in the activation loop. Further activation occurs within the sh3 domain via a transphosphorylation mechanismthe major phosphorylation sites were identified as conserved tyrosines, for itk y180
- ITK (Tyrosine-protein kinase ITK/TSK) up-regulates the activity of ITK by phosphorylation at Tyr180 (ETVVIALyDYQTNDP).
  Evidence (PMID 12842872; Homo sapiens, T-lymphocyte): In this study, we present evidence for another mode of regulation for itk, the autophosphorylation of tyr-180 in the src homology 3 (sh3) domain.
- LCK (Tyrosine-protein kinase Lck) up-regulates ITK by phosphorylation at Tyr512 (RFVLDDQyTSSTGTK).
  Evidence (PMID 9312162; in vitro): Lck phosphorylates the activation loop tyrosine of the Itk kinase domain and activates Itk kinase activity. The major site of Lck phosphorylation on Itk was mapped to the conserved tyrosine (Tyr511) in the activation loop of the Itk kinase domain.
- 9-(1-Methyl-4-pyrazolyl)-1-[1-(1-oxoprop-2-enyl)-2,3-dihydroindol-6-yl]-2-benzo[h][1,6]naphthyridinone (chemical) down-regulates the activity of ITK by chemical inhibition.
  Evidence (PMID 24556163; in vitro): This analysis revealed that QL47 also potently inhibits BMX with an IC50 of 6.7 nM but impressively displays more than 100-fold selectivity against EGFR, HER2, JAK3, BLK, TEC, and ITK that possess an equivalently placed cysteine
- pazopanib hydrochloride (chemical) down-regulates the activity of ITK by chemical inhibition.
  Evidence (PMID 17620431; in vitro): Pazopanib inhibition of a number of kinases outside of the VEGFR family was also determined. These included Abl1; Akt3; activin-like kinase 6; cyclin-dependent kinase 1/cyclin A; cyclin-dependent kinase 2/cyclin A; c-fms; c-Kit; epidermal growth factor receptor; ErbB2; ErbB4; EphB4; focal adhesion kinase; FGF receptors (FGFR) 1, 2, and 3; Flt-3; glycogen synthase kinase 3; insulin-like growth factor type I receptor; insulin receptor; interleukin-2–inducible T-cell kinase; c-jun NH2-terminal kinases 1, 2, and 3; lymphocyte-specific protein tyrosine kinase (murine); Met; p38α; PDGFRα and PDGFRβ; protein kinase C-β1 and -β2; polo-like kinases 1 and 3; Ret; Src; Syk; Tie-2; and Wee1. All assays were conducted using purified, recombinantly expressed catalytic domains of the kinases.
- PTPN11 (Tyrosine-protein phosphatase non-receptor type 11) down-regulates the activity of ITK by dephosphorylation.
  Evidence (PMID 33624224; Homo sapiens): Using genetic and pharmacological approaches, we discovered that SHP2 dephosphorylates ITK specifically downstream of PD-1 and that this event was associated with PD-1 inhibitory cellular functions.